Ss18 (MGI:MGI:107708)
Organism: Mus musculus
Type: Gene Ontology causal activity model

Annotated activities:
- Ss18 acts causally upstream of or within ephrin receptor signaling pathway [direct assay: PMID 17686994]
- Ss18 acts causally upstream of or within neuronal stem cell population maintenance [mutant phenotype: PMID 23785148]
- Ss18 acts causally upstream of or within cytoskeleton organization [direct assay: PMID 17686994]
- Ss18 acts causally upstream of or within cell morphogenesis [genetic interaction: PMID 17686994]
- Ss18 acts causally upstream of or within response to xenobiotic stimulus [direct assay: PMID 17686994]
- Ss18 acts causally upstream of or within microtubule cytoskeleton organization [direct assay: PMID 17686994]
- Ss18 acts causally upstream of or within intracellular signal transduction [direct assay: PMID 17881493]
Other statements:
- Ss18 (located in microtubule cytoskeleton) [direct assay: PMID 17686994]
- Ss18 (part of npBAF complex) [direct assay: PMID 23785148]